Phase-dependent iron dysmetabolism in myocardial ischemia-reperfusion injury
Phase-dependent iron dysmetabolism in myocardial ischemia-reperfusion injury: From mechanisms to therapies. Yilin Huang, et al. Am Heart J Plus. 2025 Dec;60(NA). PMC12597299, F1

Phase-dependent iron dysmetabolism in myocardial ischemia-reperfusion injury. The figure illustrates the dynamic and contrasting shifts in iron metabolism during ischemia and subsequent reperfusion.(A) Ischemia phase (left panel, blue background): The process begins with the transient depletion of the labile iron pool (Fe2+) within cells during early ischemia. Reduced blood flow leads to the suppression of transferrin receptor 1 (TfR1) and a corresponding downregulation of iron regulatory proteins (IRPs), thereby impairing the cell's primary iron uptake pathway. In late ischemia, the cell undergoes a series of compensatory changes that lead to iron accumulation. This reversal is driven by two concurrent events: first, upregulated heme oxygenase-1 (HO-1) degrades heme, releasing a large amount of iron; second, NCOA4-mediated ferritin degradation is inhibited, causing this iron to be simultaneously sequestered within the cell. Iron accumulation sets the stage for subsequent injury.(B) Reperfusion phase (right panel, orange background): Upon reperfusion, the cellular environment dramatically shifts to iron overload and lethal oxidative stress. Reperfusion stimuli, including increased USP7-p53 signaling and enhanced ferritinophagy, dramatically increase TfR1 expression, leading to massive iron uptake. Simultaneously, systemically secreted hepcidin increases, binding to FPN and triggering its internalization and degradation, thereby blocking the iron export pathway. This combined massive influx and blocked efflux causes a significant expansion of the LIP. Excess iron from the LIP floods the mitochondria, where it catalyzes the Fenton reaction, generating a burst of reactive oxygen species (ROS). This leads to widespread lipid peroxidation and ultimately, cardiomyocyte injury and death

Candidate Homo sapiens genes, from OCR of the figure and alias matching: FTMT, NCOA4, USP7
